Dimethylallyl diphosphate biosynthesis in Ruegeria sp. (strain TM1040) (Silicibacter sp.)

Class: Isoprenoid biosynthesis

Sub-pathway: dimethylallyl diphosphate from (2E)-4-hydroxy-3-methylbutenyl diphosphate
Step 1 of 1: 4-hydroxy-3-methylbut-2-enyl diphosphate reductase, gene ispH (TM1040_2569), UniProt Q1GDG5, EC 1.17.7.4
  isopentenyl diphosphate + 2 oxidized [2Fe-2S]-[ferredoxin] + H2O = (2E)-4-hydroxy-3-methylbut-2-enyl diphosphate + 2 reduced [2Fe-2S]-[ferredoxin] + 2 H(+) [RHEA:24488]
  dimethylallyl diphosphate + 2 oxidized [2Fe-2S]-[ferredoxin] + H2O = (2E)-4-hydroxy-3-methylbut-2-enyl diphosphate + 2 reduced [2Fe-2S]-[ferredoxin] + 2 H(+) [RHEA:24825]
  Cofactors: [4Fe-4S] cluster
  Evidence for the pathway: by sequence model
